A KEGG ortholog group

## Functional classification
KEGG Orthology (KO) > Not Included in Pathway or Brite > Poorly characterized > Function unknown

Name of this ortholog: uncharacterized protein
KEGG ortholog K09718

## Cross-references
COG: COG1667
